APPBP2 (amyloid beta precursor protein (cytoplasmic tail) binding protein 2)
Signalling relations curated in SPIKE. Organism: Homo sapiens.

Interacts with: RBM10 (IP) [PMID 16713569]; SLC33A2 (Y2H) [PMID 16189514, 17145710]; CHMP5 (IP) [PMID 16189514]; WDR24 (IP) [PMID 16189514]; RAB11FIP4 (IP) [PMID 16713569]; CNTFR (IP) [PMID 16189514]; APP (IP) [PMID 16189514]; EID3 (Y2H) [PMID 16189514]; MUL1 (Y2H) [PMID 16189514, 17145710]; RASSF5 (Y2H) [PMID 19060904]; RRS1 (IP) [PMID 16189514]; SLC22A6 (IP) [PMID 16189514]; MLLT3 (IP) [PMID 16189514]; TBL3 (IP) [PMID 16189514]; CREB3 (IP) [PMID 16189514]; NFYA (IP) [PMID 16189514]; PCSK5 (IP) [PMID 16189514, 16713569]; FSTL1 (Y2H) [PMID 19060904]; KIF6 (IP) [PMID 16189514]; SYT11 (IP) [PMID 16189514]; WNT5B (IP) [PMID 16189514]; ZCCHC12 (IP) [PMID 16189514]